Reaction: UDP-D-galactose + 5-Hydroxy-L-lysine <-> UDP + Procollagen 5-(D-galactosyloxy)-L-lysine (SABIO-RK)
Pathways: Lysine degradation; Metabolic pathways; Other types of O-glycan biosynthesis
KEGG Reaction: R03380